Organism: Homo sapiens

Regulation collected from pathway and interaction resources:
- hsa-miR-210-3p targets the mRNA of [this gene product] [miRTarBase; PMID 23028679]
- Binding partners, no direction known: AP2M1 [HPRD, SPIKE; PMID 15182197, 16713569]; EHBP1 [HPRD, LMPID; PMID 14676205]

Intercellular roles and location: intracellular, plasma membrane

Target: EHD2
Identifier: Q9NZN4
Protein name: EH domain-containing protein 2